Curated chemical-gene interactions, Comparative Toxicogenomics Database
Organism: Homo sapiens

Interactions in context:
- the compound inhibits the reaction [[Dexamethasone co-treated with Rosiglitazone co-treated with 1-Methyl-3-isobutylxanthine co-treated with INS protein] results in increased expression of FABP4 protein] (PMID 29782964)

Compound: cyclohexylphenylketone (MeSH C007195)
